CLDN4 (Homo sapiens): relations recorded in Comparative Toxicogenomics Database
This database curates links between chemicals and genes. Its gene-to-gene pairs are inferred by rule, often only because both genes are linked to the same chemical, so the cited papers may not show a direct effect.

CLDN4 catalyses a step that follows the step catalysed by SLC31A1 [PMID 23053666, 25594011].
CLDN4 catalyses a step that precedes the step catalysed by ARF1 [PMID 21034850, 23053666]; ATP7A [PMID 16397091, 17975309, 18779302, 18779306, 19205902, 21034850 and 1 more]; ATP7B [PMID 17975309, 18779302, 21242307, 23053666]; CLU [PMID 21242307, 23053666]; GLRX [PMID 23053666, 24816595]; ITGAV [PMID 23053666, 25594011]; NGB [PMID 19154338, 23053666]; PSEN1 [PMID 21239495, 23053666]; SLC11A2 [PMID 23053666, 26067577]; SLC31A1 [PMID 11391004, 12177073, 12501239, 12872841, 14976198, 15634647 and 22 more]; SLC31A2 [PMID 17944601, 23053666]; STX5 [PMID 21188142, 23053666].
CLDN4 changes the state of A1BG [PMID 23053666, 23896426]; A2M [PMID 23053666, 23896426]; ACTG1 [PMID 15359738, 23053666]; ACY1 [PMID 15359738, 23053666]; ADRB2 [PMID 16567806, 23053666]; AFM [PMID 23053666, 23896426]; AGT [PMID 23053666, 23896426]; AHSG [PMID 23053666, 23896426]; AKR1A1 [PMID 15359738, 23053666]; ALB [PMID 11396981, 12434198, 14534351, 15359738, 17274600, 18393300 and 3 more]; ALDH1A1 [PMID 15359738, 23053666]; ANXA1 [PMID 14534351, 23053666]; ANXA4 [PMID 14534351, 15359738, 23053666]; ANXA5 [PMID 15359738, 23053666]; AOC1 [PMID 12072962, 23053666]; APCS [PMID 23053666, 23896426]; APLP1 [PMID 23053666, 24855651]; APLP2 [PMID 11784781, 17396163, 23053666, 24855651]; APOA1 [PMID 23053666, 23896426]; APOA2 [PMID 23053666, 23896426]; APOA4 [PMID 23053666, 23896426]; APOB [PMID 23053666, 23896426]; APOC2 [PMID 23053666, 23896426]; APOC3 [PMID 23053666, 23896426]; APOD [PMID 23053666, 23896426].
CLDN4 changes the state of APOE [PMID 23053666, 23896426]; APOH [PMID 23053666, 23896426]; APP [PMID 7913895, 11784781, 12192006, 12572668, 15699049, 16325427 and 19 more]; ATOX1 [PMID 16571664, 16873374, 22574136, 23053666, 24056613, 24469739 and 2 more]; ATP7A [PMID 10841766, 16873374, 22577880, 23053666]; ATP7B [PMID 16571664, 16632204, 16939419, 20032459, 20799727, 21084060 and 2 more]; AZGP1 [PMID 23053666, 23896426]; B2M [PMID 16513784, 17254602, 23053666]; BDNF [PMID 23053666, 23135810]; BID [PMID 21750178, 23053666]; C1QC [PMID 23053666, 23896426]; C1S [PMID 23053666, 23896426]; C3 [PMID 23053666, 23896426]; C4B [PMID 23053666, 23896426]; C4BPA [PMID 23053666, 23896426]; C5 [PMID 23053666, 23896426]; C6 [PMID 23053666, 23896426]; C8B [PMID 23053666, 23896426]; C9 [PMID 23053666, 23896426]; CALR [PMID 15359738, 23053666]; CASP3 [PMID 23053666, 23793354, 29115570]; CASP9 [PMID 23053666, 29115570]; CCL5 [PMID 21963154, 23053666]; CCS [PMID 15736924, 21722094, 23053666, 25673218]; CFB [PMID 23053666, 23896426].
CLDN4 changes the state of CFH [PMID 23053666, 23896426]; CFI [PMID 23053666, 23896426]; CFL1 [PMID 15359738, 23053666]; CLEC3B [PMID 23053666, 23896426]; CLIC1 [PMID 15359738, 23053666]; CLU [PMID 23053666, 23896426]; CP [PMID 16842975, 17242517, 23053666, 23896426]; CXCL8 [PMID 22981796, 23053666]; CYB5R3 [PMID 15359738, 23053666]; DDT [PMID 14534351, 23053666]; EEF1A1 [PMID 14534351, 23053666]; EIF4A1 [PMID 15359738, 23053666]; EIF6 [PMID 14534351, 23053666]; ENO1 [PMID 15359738, 23053666]; F2 [PMID 23053666, 23896426]; F8 [PMID 11513607, 23053666]; FGF1 [PMID 16262243, 23053666]; FN1 [PMID 23053666, 23896426]; GAPDH [PMID 14534351, 15359738, 23053666]; GC [PMID 23053666, 23896426]; GLRA1 [PMID 16842826, 23053666]; GLRX [PMID 23053666, 24522867]; GOT1 [PMID 15359738, 23053666]; GPI [PMID 15359738, 23053666]; GSN [PMID 23053666, 23896426].
CLDN4 changes the state of GSR [PMID 15359738, 23053666]; GSS [PMID 15359738, 23053666]; H1-5 [PMID 14534351, 23053666]; HBA1 [PMID 23053666, 23896426]; HBA2 [PMID 23053666, 23896426]; HBB [PMID 23053666, 23896426]; HDGF [PMID 14534351, 15359738, 23053666]; HEPHL1 [PMID 20685892, 23053666]; HNRNPA2B1 [PMID 15359738, 23053666]; HNRNPH1 [PMID 15359738, 23053666]; HNRNPH3 [PMID 15359738, 23053666]; HNRNPK [PMID 15359738, 23053666]; HNRNPL [PMID 15359738, 23053666]; HP [PMID 23053666, 23896426]; HPR [PMID 23053666, 23896426]; HPX [PMID 23053666, 23896426]; HRAS [PMID 10334203, 11275476, 23053666]; HRG [PMID 23053666, 23896426]; HSP90AA1 [PMID 15359738, 23053666]; HSP90B1 [PMID 14534351, 23053666]; HSPA5 [PMID 14534351, 15359738, 23053666]; HSPA8 [PMID 14534351, 15359738, 23053666]; HSPD1 [PMID 14534351, 15359738, 23053666]; HTT [PMID 17396163, 23053666]; IAPP [PMID 23053666, 23793354].
CLDN4 changes the state of IDH3A [PMID 15359738, 23053666]; IGFALS [PMID 23053666, 23896426]; IGH [PMID 23053666, 23896426]; IGHG1 [PMID 23053666, 23896426]; IGHG4 [PMID 23053666, 23896426]; IGHM [PMID 23053666, 23896426]; IGKV3-20 [PMID 23053666, 23896426]; IGL [PMID 23053666, 23896426]; IGLV3-21 [PMID 23053666, 23896426]; IL1B [PMID 2107032, 23053666]; IL6 [PMID 2107032, 23053666, 23285694]; ITIH1 [PMID 23053666, 23896426]; ITIH2 [PMID 23053666, 23896426]; ITIH4 [PMID 23053666, 23896426]; KLRB1 [PMID 21429825, 23053666]; KNG1 [PMID 23053666, 23896426]; KRT1 [PMID 23053666, 23896426]; KRT10 [PMID 23053666, 23896426]; KRT2 [PMID 23053666, 23896426]; KRT8 [PMID 14534351, 23053666]; KRT9 [PMID 23053666, 23896426]; LATS1 [PMID 23053666, 35027733]; LATS2 [PMID 23053666, 35027733]; LDHA [PMID 15359738, 23053666]; LRG1 [PMID 23053666, 23896426].
CLDN4 changes the state of LUM [PMID 23053666, 23896426]; LYAR [PMID 15359738, 23053666]; MT3 [PMID 12072966, 12911326, 15461142, 15755312, 15782327, 17389590 and 2 more]; MTF1 [PMID 22057392, 23053666]; NEIL1 [PMID 20622253, 23053666]; NEIL2 [PMID 20622253, 23053666]; NME1 [PMID 14534351, 15359738, 23053666]; P4HB [PMID 14534351, 15359738, 23053666]; PARK7 [PMID 23053666, 23792957]; PARP1 [PMID 23033007, 23053666, 29115570]; PDIA3 [PMID 14534351, 15359738, 23053666]; PEBP1 [PMID 15359738, 23053666]; PFN1 [PMID 14534351, 23053666]; PGAM1 [PMID 15359738, 23053666]; PGK1 [PMID 15359738, 23053666]; PGLYRP2 [PMID 23053666, 23896426]; PKM [PMID 15359738, 23053666]; PLAT [PMID 11681624, 23053666]; PLG [PMID 23053666, 23896426]; PON1 [PMID 23053666, 23896426]; PPBP [PMID 23053666, 23896426]; PPIA [PMID 15359738, 23053666]; PRDX1 [PMID 14534351, 15359738, 23053666]; PRDX2 [PMID 15359738, 23053666]; PRDX6 [PMID 15359738, 23053666].
CLDN4 changes the state of PRL [PMID 6197504, 23053666, 32004626]; PRLR [PMID 6197504, 23053666]; PRNP [PMID 12482851, 12500977, 12572668, 12878182, 14519758, 14703517 and 20 more]; PSME1 [PMID 15359738, 23053666]; PTGES3 [PMID 15359738, 23053666]; PTK2 [PMID 16672322, 23053666, 25542178, 25562835]; RACK1 [PMID 15359738, 23053666]; RANBP1 [PMID 15359738, 23053666]; RPS2 [PMID 15359738, 23053666]; RPSA [PMID 15359738, 23053666]; S100A13 [PMID 16262243, 16766622, 23053666]; S100A2 [PMID 21924240, 23053666]; S100A4 [PMID 21924240, 23053666]; S100A8 [PMID 14534351, 23053666]; SCO1 [PMID 16735468, 17182746, 23053666]; SERPINA1 [PMID 23053666, 23896426]; SERPINA3 [PMID 23053666, 23896426]; SERPINA4 [PMID 23053666, 23896426]; SERPINA6 [PMID 23053666, 23896426]; SERPINA7 [PMID 23053666, 23896426]; SERPINC1 [PMID 23053666, 23896426]; SERPIND1 [PMID 23053666, 23896426]; SERPINE1 [PMID 11681624, 21280128, 23053666]; SERPINF1 [PMID 23053666, 23896426]; SERPINF2 [PMID 23053666, 23896426].
CLDN4 changes the state of SERPING1 [PMID 23053666, 23896426]; SF3A2 [PMID 15359738, 23053666]; SFPQ [PMID 15359738, 23053666]; SNCA [PMID 22355530, 23053666]; SOD1 [PMID 10889018, 11675877, 12127151, 12237469, 12514262, 15096637 and 5 more]; SRSF1 [PMID 15359738, 23053666]; STIP1 [PMID 15359738, 23053666]; SYT1 [PMID 16262243, 23053666]; TAC3 [PMID 23053666, 23875773]; TF [PMID 14534351, 15359738, 21429825, 21792595, 23053666, 23896426]; TKT [PMID 15359738, 23053666]; TNF [PMID 2107032, 23053666]; TP53 [PMID 10334203, 11275476, 16246896, 23053666]; TTR [PMID 17630783, 23053666, 23896426]; TUBB [PMID 15359738, 23053666]; UGDH [PMID 15359738, 23053666]; VIM [PMID 14534351, 23053666]; VTN [PMID 23053666, 23896426]; YWHAB [PMID 15359738, 23053666].
CLDN4 controls expression of SLC31A1.
CLDN4 controls production of Copper [PMID 23053666].
CLDN4 has its expression controlled by IL1B; NOG [PMID 27188386]; TGFB1 [PMID 30165855].
CLDN4 is affected by 17beta-estradiol [PMID 16474171, 21761342, 30165855]; 2,2',5,5'-tetrachlorobiphenyl [PMID 36804509]; 2,3,7,8-tetrachlorodibenzodioxine [PMID 29704546]; 4-hydroxyphenyl retinamide [PMID 16671099, 28973697]; 5-fluorouracil [PMID 15352031]; Altertoxin II [PMID 35405071]; Arsenic [PMID 24349408]; CH-223191 [PMID 29704546, 35405071]; Delta(9)-tetrahydrocannabinol [PMID 29691375]; Enterolactone [PMID 19167446]; Flavonoids analog [PMID 28412402]; N-methyl-4-phenylpyridinium [PMID 24810058, 28801915]; Selenium [PMID 19244175]; T-2 toxin [PMID 27153755]; U0126 [PMID 19285010]; aldehyde [PMID 25014914]; aristolochic acid A [PMID 33212167]; benzo[a]pyrene [PMID 19770486, 20106945, 21632981, 22316170, 26238291, 27901495 and 2 more]; benzo[e]pyrene [PMID 30157460]; beta-naphthoflavone [PMID 32151702]; bisphenol A [PMID 16474171, 25181051, 33485121]; butanal [PMID 26079696]; cadmium dichloride [PMID 25851441, 25882684]; calcitriol [PMID 26485663]; cannabidiol [PMID 32656944].
CLDN4 is affected by copper(II) sulfate [PMID 19549813]; coumarin [PMID 32578917]; coumestrol [PMID 19167446]; crocidolite asbestos [PMID 25351596]; cyclosporin A [PMID 21865292, 25562108, 27989131]; deoxynivalenol [PMID 19289138, 20362602, 22859312, 24568843, 35307453, 36596350]; dexamethasone [PMID 35405071]; diallyl disulfide [PMID 20600798]; diallyl trisulfide [PMID 24084732]; dibenzo[a,l]pyrene [PMID 31255691]; dorsomorphin [PMID 27188386]; ethanol [PMID 28412402]; fumonisin B1 [PMID 27153755]; genistein [PMID 16474171, 32186404]; leuprolide [PMID 21761342]; megestrol acetate [PMID 23095775]; mercury dibromide [PMID 26272509, 27188386]; methapyrilene [PMID 30157460]; methotrexate [PMID 21678067]; ochratoxin A [PMID 27153755, 30763683]; okadaic acid [PMID 30926360]; panobinostat [PMID 26272509, 27188386]; patulin [PMID 19013514]; pentanal [PMID 26079696]; phenylmercury acetate [PMID 26272509, 27188386].
CLDN4 is affected by phorbol 13-acetate 12-myristate [PMID 19945525]; polychlorobiphenyl [PMID 16474171]; progesterone [PMID 18037150]; propanal [PMID 26079696]; quercetin [PMID 18492835, 19297429]; quercitrin [PMID 25193878]; rottlerin [PMID 19297429]; sanguinarine [PMID 19063874]; silicon dioxide [PMID 25351596]; sodium arsenite [PMID 12634122, 24349408]; testosterone [PMID 21761342]; tetrathiomolybdate(2-) [PMID 37290678]; trichostatin A [PMID 24935251, 26272509, 27188386]; troglitazone [PMID 19285010, 36596350]; urethane [PMID 28818685]; valproic acid [PMID 23179753, 24383497, 24935251, 26272509, 27188386]; vanadyl sulfate [PMID 16330358]; vorinostat [PMID 27188386].